MetaCyc pathway: chlorobactene biosynthesis

2 reactions in ModelSEED biochemistry, ordered through shared intermediates.

1. rxn03646 | carotenoid beta-end group lyase (decyclizing) | Lycopene => gamma-Carotene | EC 5.5.1.19
2. rxn48524 | unnamed reaction | gamma-Carotene + 2 Acceptor <=> Chlorobactene + 2 Donor-H2

Classes: C40 Carotenoid Biosynthesis; Tetraterpenoid Biosynthesis; Carotenoid Biosynthesis; Terpenoid Biosynthesis; Secondary Metabolite Biosynthesis